MNXR150995: [protein]-N(omega)-phospho-L-arginine phosphohydrolase

Reaction: Protein-L-arginine (MNXM146517) + 2 H(+) (MNXM1) + phosphate (MNXM9) = Protein N(omega)-phospho-L-arginine (MNXM728699) + H2O (WATER)
Mass and charge balanced.
EC numbers: 3.9.1.2 (protein arginine phosphatase)

The same reaction in each source database:
- KEGG R11095 ([protein]-N(omega)-phospho-L-arginine phosphohydrolase): Protein N(omega)-phospho-L-arginine + H2O <=> Protein-L-arginine + Orthophosphate
